TOMM70: pathway-derived functional interactions
Reactome functional interaction network. Organism: Homo sapiens.

TOMM70 acts on [catalysis, same complex] TOMM40.
TOMM70 acts on [catalysis] PINK1.
TOMM70 inhibits (-) [inhibition, same complex, shared input] HSP90AA1, HSP90AB1, IRF3, MAVS, TBK1.
TOMM70 is functionally linked, without direction, to [same complex] NLRP3, PYCARD, TOMM20, TOMM22, TOMM5, TOMM6, TOMM7.